Reaction: L-PGDS + (Amyloid-beta protein 40)n <-> Enzyme-ligand complex (SABIO-RK)

Homo sapiens: prostaglandin-D synthase (EC 5.3.99.2), APP (P05067), PTGDS (P41222). Source: Lipocalin-type prostaglandin D synthase/beta-trace is a major amyloid beta-chaperone in human cerebrospinal fluid (PMID 17404210).
  (Amyloid-beta protein 40)n + L-PGDS => Enzyme-ligand complex; tissue cerebrospinal fluid
Homo sapiens: prostaglandin-D synthase (EC 5.3.99.2), PTGDS (P41222), APP (P05067). Source: Lipocalin-type prostaglandin D synthase/beta-trace is a major amyloid beta-chaperone in human cerebrospinal fluid (PMID 17404210).
  L-PGDS + (Amyloid-beta protein 40)n => Enzyme-ligand complex; tissue cerebrospinal fluid